Transport of inorganic cations/anions and amino acids/oligopeptides (SBML model, repository LucaSforza/sbml2sim) (part 2 of 5)

Organism: Homo sapiens
Publication: PMID 19164095, PMID 16461757, PMID 12734757, PMID 12845533, PMID 12739168, PMID 12759754, PMID 17693766, PMID 18400693, PMID 18195086, PMID 18690016, PMID 16955105, PMID 17581921
Annotated as: Reactome R-HSA-425393, GO:0006811

Teleologically, one might argue that inorganic cation and anion transport would be evolutionarily among the oldest transport functions. Eight families comprise the group that transports exclusively inorganic cations and anions across membranes : SLC4 plays a pivotal role in mediating Na+ - and/or Cl- -dependent transport of basic anions [e.g. HCO3-, (CO3)2-] in various tissues and cell types (in addition to pH regulation, specific members of this family also contribute to vectorial trans-epithelial base transport in several organ systems including the kidney, pancreas, and eye) (Pushkin A and Kurtz I, 2006); SLC8 is a group of Na+/Ca2+ exchangers (SLC8A1 is involved in cardiac contractility) (Quednau BD et al, 2004); SLC24 is a group of Na+/Ca2+ or Na+/K+ exchangers (Altimimi HF and Schnetkamp PP, 2007); SLC9 comprises Na+/H+ exchanger proteins involved in the electroneutral exchange of sodium ion and protons (Orlowski J and Grinstein S, 2004); SLC12 functions as Na+, K+ and Cl- ion electroneutral symporters (Hebert SC et al, 2004); SLC26 is the trans-epithelial multifunctional anion (e.g. sulfate, oxalate, HCO-, Cl-) exchanger family, important in cartilage development, production of thyroid hormone, sound amplification in the cochlea etc (Sindic A et al, 2007; Dorwart MR et al, 2008; Ashmore J, 2008). SLC34 is an important Type II Na+/(HPO4)2- symporter (Forster IC et al, 2006; Virkki LV et al, 2007); SLC20 was originally identified as a viral receptor, and functions as a Type III Na+/(H2PO4)- symporter (Collins JF et al, 2004; Virkki LV et al, 2007). Eight SLC gene families are involved in the transport of amino acids and oligopeptides.

- AdoHcy [cytosol] [cytosol]: symbol species_71285; CHEBI:57856; Reactome R-ALL-71285. Derived from a Reactome SimpleEntity. This is a small compound
- LACT, PYR, NCA [cytosol] [cytosol]: symbol species_8876304; Reactome R-ALL-8876304; CHEBI:32544; CHEBI:16651; CHEBI:15361. Derived from a Reactome DefinedSet. This is a list of alternative entities, any of which can perform the given function
- I- [cytosol] [cytosol]: symbol species_209785; CHEBI:16382; Reactome R-ALL-209785. Derived from a Reactome SimpleEntity. This is a small compound
- SLC17A6,7,8 [synaptic vesicle membrane] [synaptic vesicle membrane]: symbol species_428606; Reactome R-HSA-428606; UniProt Q9P2U8 SLC17A6; UniProt Q9P2U7 SLC17A7; UniProt Q8NDX2 SLC17A8; Reactome R-MMU-428606; Reactome R-RNO-428606; Reactome R-CFA-428606; Reactome R-BTA-428606. Derived from a Reactome DefinedSet. This is a list of alternative entities, any of which can perform the given function
- SLC32A1 [synaptic vesicle membrane] [synaptic vesicle membrane]: symbol species_936481; UniProt Q9H598 SLC32A1; Reactome R-HSA-936481; Reactome R-MMU-936481; Reactome R-RNO-936481; Reactome R-CFA-936481; Reactome R-BTA-936481; Reactome R-SSC-936481; Reactome R-DRE-936481. Derived from a Reactome EntityWithAccessionedSequence. This is a protein
- Na+ [late endosome lumen] [late endosome lumen]: symbol species_425977; CHEBI:29101; Reactome R-ALL-425977. Derived from a Reactome SimpleEntity. This is a small compound
- organic anion [cytosol] [cytosol]: symbol species_1454930; CHEBI:25696; Reactome R-ALL-1454930. Derived from a Reactome SimpleEntity. This is a small compound
- Gly, L-Pro [extracellular region] [extracellular region]: symbol species_375409; Reactome R-ALL-375409; CHEBI:60039; CHEBI:57305. Derived from a Reactome DefinedSet. This is a list of alternative entities, any of which can perform the given function
- Di-peptides/tri-peptides [cytosol] [cytosol]: symbol species_428026; Reactome R-ALL-428026; CHEBI:47923; CHEBI:90799. Derived from a Reactome DefinedSet. This is a list of alternative entities, any of which can perform the given function
- SO4(2-) [extracellular region] [extracellular region]: symbol species_427648; CHEBI:16189; Reactome R-ALL-427648. Derived from a Reactome SimpleEntity. This is a small compound
- SLC6A14 ligands [extracellular region] [extracellular region]: symbol species_375468; Reactome R-ALL-375468; CHEBI:33384; CHEBI:57595; CHEBI:35235; CHEBI:57427; CHEBI:58045; CHEBI:57972; CHEBI:32551. Derived from a Reactome DefinedSet. This is a list of alternative entities, any of which can perform the given function
- SLC26A1,2 [plasma membrane] [plasma membrane]: symbol species_427632; Reactome R-HSA-427632; UniProt P50443 SLC26A2; UniProt Q9H2B4 SLC26A1; Reactome R-MMU-427632; Reactome R-RNO-427632; Reactome R-CFA-427632; Reactome R-BTA-427632; Reactome R-SSC-427632. Derived from a Reactome DefinedSet. This is a list of alternative entities, any of which can perform the given function
- ligands of SLC7A5 [cytosol] [cytosol]: symbol species_352227; Reactome R-ALL-352227; CHEBI:57595; CHEBI:57427; CHEBI:57972; CHEBI:58045; CHEBI:58095; CHEBI:57762; CHEBI:58315. Derived from a Reactome DefinedSet. This is a list of alternative entities, any of which can perform the given function
- SLC12A3 [plasma membrane] [plasma membrane]: symbol species_426147; UniProt P55017 SLC12A3; Reactome R-HSA-426147; Reactome R-MMU-426147; Reactome R-RNO-426147; Reactome R-CFA-426147; Reactome R-BTA-426147; Reactome R-SSC-426147; Reactome R-XTR-426147. Derived from a Reactome EntityWithAccessionedSequence. This is a protein
- ligands of SLC36A1 [extracellular region] [extracellular region]: symbol species_375400; Reactome R-ALL-375400; CHEBI:60039; CHEBI:57972; CHEBI:57305. Derived from a Reactome DefinedSet. This is a list of alternative entities, any of which can perform the given function
- SLC34A1,2 [plasma membrane] [plasma membrane]: symbol species_427640; Reactome R-HSA-427640; UniProt Q06495 SLC34A1; UniProt O95436 SLC34A2; Reactome R-MMU-427640; Reactome R-RNO-427640; Reactome R-CFA-427640; Reactome R-BTA-427640; Reactome R-SSC-427640. Derived from a Reactome DefinedSet. This is a list of alternative entities, any of which can perform the given function
- HCO3- [cytosol] [cytosol]: symbol species_111627; CHEBI:17544; Reactome R-ALL-111627. Derived from a Reactome SimpleEntity. This is a small compound
- SLC7A1 [plasma membrane] [plasma membrane]: symbol species_375771; UniProt P30825 SLC7A1; Reactome R-HSA-375771; Reactome R-MMU-375771; Reactome R-RNO-375771; Reactome R-CFA-375771; Reactome R-BTA-375771; Reactome R-SSC-375771; Reactome R-DRE-375771. Derived from a Reactome EntityWithAccessionedSequence. This is a protein
- SLC36A2 [plasma membrane] [plasma membrane]: symbol species_375416; UniProt Q495M3 SLC36A2; Reactome R-HSA-375416; Reactome R-MMU-375416; Reactome R-RNO-375416; Reactome R-CFA-375416; Reactome R-BTA-375416; Reactome R-SSC-375416; Reactome R-XTR-375416. Derived from a Reactome EntityWithAccessionedSequence. This is a protein
- ligands of SLC7A10 [extracellular region] [extracellular region]: symbol species_376201; Reactome R-ALL-376201; CHEBI:33384; CHEBI:57926; CHEBI:35235; CHEBI:57972; CHEBI:15570; CHEBI:57305; CHEBI:35247. Derived from a Reactome DefinedSet. This is a list of alternative entities, any of which can perform the given function
- SLC24A5 [trans-Golgi network membrane] [trans-Golgi network membrane]: symbol species_425660; UniProt Q71RS6 SLC24A5; Reactome R-HSA-425660; Reactome R-MMU-425660; Reactome R-RNO-425660; Reactome R-CFA-425660; Reactome R-BTA-425660; Reactome R-SSC-425660; Reactome R-XTR-425660. Derived from a Reactome EntityWithAccessionedSequence. This is a protein
- SLC38A4 [plasma membrane] [plasma membrane]: symbol species_352134; UniProt Q969I6 SLC38A4; Reactome R-HSA-352134; Reactome R-MMU-352134; Reactome R-RNO-352134; Reactome R-CFA-352134; Reactome R-BTA-352134; Reactome R-SSC-352134; Reactome R-XTR-352134. Derived from a Reactome EntityWithAccessionedSequence. This is a protein
- AHCYL2 [cytosol] [cytosol]: symbol species_8878665; UniProt Q96HN2 AHCYL2; Reactome R-HSA-8878665; Reactome R-MMU-8878665; Reactome R-RNO-8878665; Reactome R-CFA-8878665; Reactome R-BTA-8878665; Reactome R-SSC-8878665; Reactome R-XTR-8878665. Derived from a Reactome EntityWithAccessionedSequence. This is a protein
- Gly [cytosol] [cytosol]: symbol species_29424; CHEBI:57305; Reactome R-ALL-29424. Derived from a Reactome SimpleEntity. This is a small compound
- ligands of SLC16A10 [cytosol] [cytosol]: symbol species_352139; Reactome R-ALL-352139; CHEBI:58095; CHEBI:58315; CHEBI:57912. Derived from a Reactome DefinedSet. This is a list of alternative entities, any of which can perform the given function
- CySS- [lysosomal lumen] [lysosomal lumen]: symbol species_5673778; CHEBI:16283; Reactome R-ALL-5673778. Derived from a Reactome SimpleEntity. This is a small compound
- H+ [mitochondrial matrix] [mitochondrial matrix]: symbol species_113529; CHEBI:15378; Reactome R-ALL-113529. Derived from a Reactome SimpleEntity. This is a small compound
- PEP [cytosol] [cytosol]: symbol species_29492; CHEBI:58702; Reactome R-ALL-29492. Derived from a Reactome SimpleEntity. This is a small compound
- K+ [Golgi lumen] [Golgi lumen]: symbol species_5626313; CHEBI:29103; Reactome R-ALL-5626313. Derived from a Reactome SimpleEntity. This is a small compound
- ligands of SLC6A6 [extracellular region] [extracellular region]: symbol species_352024; Reactome R-ALL-352024; CHEBI:507393; CHEBI:16958. Derived from a Reactome DefinedSet. This is a list of alternative entities, any of which can perform the given function
- ligands of SLC43A1 and SLC43A2 [extracellular region] [extracellular region]: symbol species_352101; Reactome R-ALL-352101; CHEBI:57427; CHEBI:58045; CHEBI:58095; CHEBI:57762; CHEBI:57844. Derived from a Reactome DefinedSet. This is a list of alternative entities, any of which can perform the given function
- SLC6A14 ligands [cytosol] [cytosol]: symbol species_375459; Reactome R-ALL-375459; CHEBI:57966; CHEBI:33384; CHEBI:57595; CHEBI:35235; CHEBI:57427; CHEBI:58045; CHEBI:57972. Derived from a Reactome DefinedSet. This is a list of alternative entities, any of which can perform the given function
- L-Glu [extracellular region] [extracellular region]: symbol species_210382; CHEBI:29985; Reactome R-ALL-210382. Derived from a Reactome SimpleEntity. This is a small compound
- SLC7A10:SLC3A2 heterodimer [plasma membrane] [plasma membrane]: symbol species_376183; Reactome R-HSA-376183; UniProt Q9NS82 SLC7A10; UniProt P08195 SLC3A2; Reactome R-MMU-376183; Reactome R-RNO-376183; Reactome R-CFA-376183; Reactome R-BTA-376183; Reactome R-SSC-376183. Derived from a Reactome Complex. Here is Reactomes nested structure for this complex: (Q9NS82, P08195). Reactome uses a nested structure for complexes, which cannot be fully represented in SBML Level 3 Version 1 core
- MAL [mitochondrial matrix] [mitochondrial matrix]: symbol species_113544; CHEBI:15589; Reactome R-ALL-113544. Derived from a Reactome SimpleEntity. This is a small compound
- AdoMet [mitochondrial matrix] [mitochondrial matrix]: symbol species_2162265; CHEBI:59789; Reactome R-ALL-2162265. Derived from a Reactome SimpleEntity. This is a small compound
- H+ [cytosol] [cytosol]: symbol species_70106; CHEBI:15378; Reactome R-ALL-70106. Derived from a Reactome SimpleEntity. This is a small compound
- SO4(2-) [mitochondrial matrix] [mitochondrial matrix]: symbol species_1614584; CHEBI:16189; Reactome R-ALL-1614584. Derived from a Reactome SimpleEntity. This is a small compound
- H+ [Golgi lumen] [Golgi lumen]: symbol species_425969; CHEBI:15378; Reactome R-ALL-425969. Derived from a Reactome SimpleEntity. This is a small compound
- SLC5A12 [plasma membrane] [plasma membrane]: symbol species_5215942; UniProt Q1EHB4 SLC5A12; Reactome R-HSA-5215942; Reactome R-MMU-5215942; Reactome R-RNO-5215942; Reactome R-CFA-5215942; Reactome R-BTA-5215942; Reactome R-SSC-5215942; Reactome R-DRE-5215942. Derived from a Reactome EntityWithAccessionedSequence. This is a protein
- SLC25A10 [mitochondrial inner membrane] [mitochondrial inner membrane]: symbol species_372848; UniProt Q9UBX3 SLC25A10; Reactome R-HSA-372848; Reactome R-MMU-372848; Reactome R-RNO-372848; Reactome R-CFA-372848; Reactome R-BTA-372848; Reactome R-SSC-372848; Reactome R-DRE-372848. Derived from a Reactome EntityWithAccessionedSequence. This is a protein
- L-Leu [extracellular region] [extracellular region]: symbol species_351964; CHEBI:57427; Reactome R-ALL-351964. Derived from a Reactome SimpleEntity. This is a small compound
- SLC9A9 [late endosome membrane] [late endosome membrane]: symbol species_425972; UniProt Q8IVB4 SLC9A9; Reactome R-HSA-425972; Reactome R-MMU-425972; Reactome R-RNO-425972; Reactome R-CFA-425972; Reactome R-BTA-425972; Reactome R-SSC-425972; Reactome R-XTR-425972. Derived from a Reactome EntityWithAccessionedSequence. This is a protein
- Na+ [extracellular region] [extracellular region]: symbol species_74113; CHEBI:29101; Reactome R-ALL-74113. Derived from a Reactome SimpleEntity. This is a small compound
- SLC7A6:SLC3A2 heterodimer [plasma membrane] [plasma membrane]: symbol species_379421; Reactome R-HSA-379421; UniProt Q92536 SLC7A6; UniProt P08195 SLC3A2; Reactome R-MMU-379421; Reactome R-RNO-379421; Reactome R-CFA-379421; Reactome R-BTA-379421; Reactome R-DRE-379421. Derived from a Reactome Complex. Here is Reactomes nested structure for this complex: (Q92536, P08195). Reactome uses a nested structure for complexes, which cannot be fully represented in SBML Level 3 Version 1 core
- CTNS [lysosomal membrane] [lysosomal membrane]: symbol species_5216075; UniProt O60931 CTNS; Reactome R-HSA-5216075; Reactome R-MMU-5216075; Reactome R-RNO-5216075; Reactome R-CFA-5216075; Reactome R-BTA-5216075; Reactome R-SSC-5216075; Reactome R-DRE-5216075. Derived from a Reactome EntityWithAccessionedSequence. This is a protein
- alanine, serine, threonine, or cysteine [cytosol] [cytosol]: symbol species_352355; Reactome R-ALL-352355; CHEBI:33384; CHEBI:57926; CHEBI:35235; CHEBI:57972. Derived from a Reactome DefinedSet. This is a list of alternative entities, any of which can perform the given function
- SLC5A8 [plasma membrane] [plasma membrane]: symbol species_429769; UniProt Q8N695 SLC5A8; Reactome R-HSA-429769; Reactome R-MMU-429769; Reactome R-RNO-429769; Reactome R-CFA-429769; Reactome R-BTA-429769; Reactome R-SSC-429769; Reactome R-DRE-429769. Derived from a Reactome EntityWithAccessionedSequence. This is a protein
- H+ [extracellular region] [extracellular region]: symbol species_351626; CHEBI:15378; Reactome R-ALL-351626. Derived from a Reactome SimpleEntity. This is a small compound
- SLC6A6 [plasma membrane] [plasma membrane]: symbol species_351960; UniProt P31641 SLC6A6; Reactome R-HSA-351960; Reactome R-MMU-351960; Reactome R-RNO-351960; Reactome R-CFA-351960; Reactome R-BTA-351960; Reactome R-SSC-351960; Reactome R-DRE-351960. Derived from a Reactome EntityWithAccessionedSequence. This is a protein
- 2OG [cytosol] [cytosol]: symbol species_29406; CHEBI:16810; Reactome R-ALL-29406. Derived from a Reactome SimpleEntity. This is a small compound
- L-Thr [extracellular region] [extracellular region]: symbol species_352000; CHEBI:57926; Reactome R-ALL-352000. Derived from a Reactome SimpleEntity. This is a small compound
- L-Arg [extracellular region] [extracellular region]: symbol species_351977; CHEBI:32682; Reactome R-ALL-351977. Derived from a Reactome SimpleEntity. This is a small compound
- L-Arg, CySS-, L-Lys [extracellular region] [extracellular region]: symbol species_379430; Reactome R-ALL-379430; CHEBI:32551; CHEBI:32682; CHEBI:16283. Derived from a Reactome DefinedSet. This is a list of alternative entities, any of which can perform the given function
- AdoMet [cytosol] [cytosol]: symbol species_71284; CHEBI:59789; Reactome R-ALL-71284. Derived from a Reactome SimpleEntity. This is a small compound
- SLC4A4 [plasma membrane] [plasma membrane]: symbol species_425545; UniProt Q9Y6R1 SLC4A4; Reactome R-HSA-425545; Reactome R-MMU-425545; Reactome R-RNO-425545; Reactome R-CFA-425545; Reactome R-BTA-425545; Reactome R-SSC-425545; Reactome R-XTR-425545. Derived from a Reactome EntityWithAccessionedSequence. This is a protein
- SLC15A1 [plasma membrane] [plasma membrane]: symbol species_428022; UniProt P46059 SLC15A1; Reactome R-HSA-428022; Reactome R-MMU-428022; Reactome R-RNO-428022; Reactome R-CFA-428022; Reactome R-BTA-428022; Reactome R-SSC-428022; Reactome R-DRE-428022. Derived from a Reactome EntityWithAccessionedSequence. This is a protein
- CIT [mitochondrial matrix] [mitochondrial matrix]: symbol species_29654; CHEBI:16947; Reactome R-ALL-29654. Derived from a Reactome SimpleEntity. This is a small compound
- ligands of SLC43A1 and SLC43A2 [cytosol] [cytosol]: symbol species_352114; Reactome R-ALL-352114; CHEBI:57427; CHEBI:58045; CHEBI:58095; CHEBI:57762; CHEBI:57844. Derived from a Reactome DefinedSet. This is a list of alternative entities, any of which can perform the given function
- SLC38A1 [plasma membrane] [plasma membrane]: symbol species_212663; UniProt Q9H2H9 SLC38A1; Reactome R-HSA-212663; Reactome R-MMU-212663; Reactome R-RNO-212663; Reactome R-CFA-212663; Reactome R-BTA-212663; Reactome R-SSC-212663; Reactome R-XTR-212663. Derived from a Reactome EntityWithAccessionedSequence. This is a protein
- SLC6A15 [plasma membrane] [plasma membrane]: symbol species_352060; UniProt Q9H2J7 SLC6A15; Reactome R-HSA-352060; Reactome R-MMU-352060; Reactome R-RNO-352060; Reactome R-CFA-352060; Reactome R-BTA-352060; Reactome R-SSC-352060; Reactome R-DRE-352060. Derived from a Reactome EntityWithAccessionedSequence. This is a protein
- Na+ [Golgi lumen] [Golgi lumen]: symbol species_425958; CHEBI:29101; Reactome R-ALL-425958. Derived from a Reactome SimpleEntity. This is a small compound
- monocarboxylates transported by SLC5A8 [extracellular region] [extracellular region]: symbol species_429739; Reactome R-ALL-429739; CHEBI:32544; CHEBI:30768; CHEBI:15366; CHEBI:15361; CHEBI:422; CHEBI:17968. Derived from a Reactome DefinedSet. This is a list of alternative entities, any of which can perform the given function
- K+ [extracellular region] [extracellular region]: symbol species_74126; CHEBI:29103; Reactome R-ALL-74126. Derived from a Reactome SimpleEntity. This is a small compound
- ligands of SLC38A1 [cytosol] [cytosol]: symbol species_352105; Reactome R-ALL-352105; CHEBI:33384; CHEBI:58048; CHEBI:57972; CHEBI:58359; CHEBI:57844. Derived from a Reactome DefinedSet. This is a list of alternative entities, any of which can perform the given function
- L-Thr [cytosol] [cytosol]: symbol species_351990; CHEBI:57926; Reactome R-ALL-351990. Derived from a Reactome SimpleEntity. This is a small compound
- Li+ [extracellular region] [extracellular region]: symbol species_425815; CHEBI:49713; Reactome R-ALL-425815. Derived from a Reactome SimpleEntity. This is a small compound
- Inhibitory amino acids [synaptic vesicle] [synaptic vesicle]: symbol species_428632; Reactome R-ALL-428632; CHEBI:59888; CHEBI:57305. Derived from a Reactome DefinedSet. This is a list of alternative entities, any of which can perform the given function
- SLC6A18 [plasma membrane] [plasma membrane]: symbol species_352020; UniProt Q96N87 SLC6A18; Reactome R-HSA-352020; Reactome R-MMU-352020; Reactome R-RNO-352020; Reactome R-CFA-352020; Reactome R-BTA-352020; Reactome R-SSC-352020; Reactome R-DRE-352020. Derived from a Reactome EntityWithAccessionedSequence. This is a protein
- SLC25A29 substrates [cytosol] [cytosol]: symbol species_8959777; Reactome R-ALL-8959777; CHEBI:46911; CHEBI:57595; CHEBI:32551; CHEBI:27747; CHEBI:32682; CHEBI:28229. Derived from a Reactome DefinedSet. This is a list of alternative entities, any of which can perform the given function
- L-Pro [cytosol] [cytosol]: symbol species_113538; CHEBI:60039; Reactome R-ALL-113538. Derived from a Reactome SimpleEntity. This is a small compound
- L-Ser [extracellular region] [extracellular region]: symbol species_352002; CHEBI:33384; Reactome R-ALL-352002. Derived from a Reactome SimpleEntity. This is a small compound
- SLC43A1 [plasma membrane] [plasma membrane]: symbol species_352100; UniProt O75387 SLC43A1; Reactome R-HSA-352100; Reactome R-MMU-352100; Reactome R-RNO-352100; Reactome R-CFA-352100; Reactome R-BTA-352100; Reactome R-SSC-352100; Reactome R-DRE-352100. Derived from a Reactome EntityWithAccessionedSequence. This is a protein
- SLC4A5,7,9 [plasma membrane] [plasma membrane]: symbol species_425547; Reactome R-HSA-425547; UniProt Q9BY07 SLC4A5; UniProt Q96Q91 SLC4A9; UniProt Q9Y6M7 SLC4A7; Reactome R-MMU-425547; Reactome R-RNO-425547; Reactome R-CFA-425547; Reactome R-BTA-425547. Derived from a Reactome DefinedSet. This is a list of alternative entities, any of which can perform the given function
- Pi [mitochondrial matrix] [mitochondrial matrix]: symbol species_113548; CHEBI:43474; Reactome R-ALL-113548. Derived from a Reactome SimpleEntity. This is a small compound
- Histidine/di-peptides [cytosol] [cytosol]: symbol species_428003; Reactome R-ALL-428003; CHEBI:57595; CHEBI:46761. Derived from a Reactome DefinedSet. This is a list of alternative entities, any of which can perform the given function
- Cl- [extracellular region] [extracellular region]: symbol species_188972; CHEBI:17996; Reactome R-ALL-188972. Derived from a Reactome SimpleEntity. This is a small compound
- SLC5A5 [plasma membrane] [plasma membrane]: symbol species_209833; UniProt Q92911 SLC5A5; Reactome R-HSA-209833; Reactome R-MMU-209833; Reactome R-RNO-209833; Reactome R-CFA-209833; Reactome R-BTA-209833; Reactome R-SSC-209833; Reactome R-DRE-209833. Derived from a Reactome EntityWithAccessionedSequence. This is a protein
- SLC12A1,2 [plasma membrane] [plasma membrane]: symbol species_426153; Reactome R-HSA-426153; UniProt P55011 SLC12A2; UniProt Q13621 SLC12A1; Reactome R-MMU-426153; Reactome R-RNO-426153; Reactome R-CFA-426153; Reactome R-BTA-426153; Reactome R-SSC-426153. Derived from a Reactome DefinedSet. This is a list of alternative entities, any of which can perform the given function
- Gly, L-Pro [cytosol] [cytosol]: symbol species_375414; Reactome R-ALL-375414; CHEBI:60039; CHEBI:57305. Derived from a Reactome DefinedSet. This is a list of alternative entities, any of which can perform the given function
- ligands of SLC36A1 [cytosol] [cytosol]: symbol species_375411; Reactome R-ALL-375411; CHEBI:60039; CHEBI:57972; CHEBI:57305. Derived from a Reactome DefinedSet. This is a list of alternative entities, any of which can perform the given function
- SLC36A4 [plasma membrane] [plasma membrane]: symbol species_5216166; UniProt Q6YBV0 SLC36A4; Reactome R-HSA-5216166; Reactome R-MMU-5216166; Reactome R-RNO-5216166; Reactome R-CFA-5216166; Reactome R-BTA-5216166; Reactome R-SSC-5216166; Reactome R-DRE-5216166. Derived from a Reactome EntityWithAccessionedSequence. This is a protein
- SLC1A1-3,6,7 [plasma membrane] [plasma membrane]: symbol species_427969; Reactome R-HSA-427969; UniProt P43004 SLC1A2; UniProt P48664 SLC1A6; UniProt P43003 SLC1A3; UniProt O00341 SLC1A7; UniProt P43005 SLC1A1; Reactome R-MMU-427969; Reactome R-RNO-427969. Derived from a Reactome DefinedSet. This is a list of alternative entities, any of which can perform the given function
- Na+-driven Cl-/HCO3- exchanger proteins [plasma membrane] [plasma membrane]: symbol species_425553; Reactome R-HSA-425553; UniProt Q6U841 SLC4A10; UniProt Q2Y0W8 SLC4A8; Reactome R-MMU-425553; Reactome R-RNO-425553; Reactome R-CFA-425553; Reactome R-BTA-425553; Reactome R-SSC-425553. Derived from a Reactome DefinedSet. This is a list of alternative entities, any of which can perform the given function
- ligands of SLC7A8 [cytosol] [cytosol]: symbol species_352190; Reactome R-ALL-352190; CHEBI:57926; CHEBI:57595; CHEBI:35235; CHEBI:58048; CHEBI:58045; CHEBI:58359; CHEBI:57305. Derived from a Reactome DefinedSet. This is a list of alternative entities, any of which can perform the given function
- SLC25A26 [mitochondrial inner membrane] [mitochondrial inner membrane]: symbol species_5216195; UniProt Q70HW3 SLC25A26; Reactome R-HSA-5216195; Reactome R-MMU-5216195; Reactome R-RNO-5216195; Reactome R-CFA-5216195; Reactome R-BTA-5216195; Reactome R-SSC-5216195; Reactome R-DRE-5216195. Derived from a Reactome EntityWithAccessionedSequence. This is a protein
- ligands of SLC6A15 [extracellular region] [extracellular region]: symbol species_352051; Reactome R-ALL-352051; CHEBI:33384; CHEBI:60039; CHEBI:57926; CHEBI:58375; CHEBI:35235; CHEBI:57427; CHEBI:58048. Derived from a Reactome DefinedSet. This is a list of alternative entities, any of which can perform the given function
- L-Arg, CySS-, L-Lys [cytosol] [cytosol]: symbol species_379440; Reactome R-ALL-379440; CHEBI:32551; CHEBI:32682; CHEBI:16283. Derived from a Reactome DefinedSet. This is a list of alternative entities, any of which can perform the given function
- ligands of SLC38A2 [extracellular region] [extracellular region]: symbol species_352091; Reactome R-ALL-352091; CHEBI:33384; CHEBI:60039; CHEBI:57926; CHEBI:57427; CHEBI:58048; CHEBI:57972; CHEBI:58359. Derived from a Reactome DefinedSet. This is a list of alternative entities, any of which can perform the given function
- organic anion [mitochondrial matrix] [mitochondrial matrix]: symbol species_9815686; CHEBI:25696; Reactome R-ALL-9815686. Derived from a Reactome SimpleEntity. This is a small compound
- SLC34A3 [plasma membrane] [plasma membrane]: symbol species_427665; UniProt Q8N130 SLC34A3; Reactome R-HSA-427665; Reactome R-MMU-427665; Reactome R-RNO-427665; Reactome R-CFA-427665; Reactome R-BTA-427665; Reactome R-SSC-427665; Reactome R-XTR-427665. Derived from a Reactome EntityWithAccessionedSequence. This is a protein
- Li+ [cytosol] [cytosol]: symbol species_425810; CHEBI:49713; Reactome R-ALL-425810. Derived from a Reactome SimpleEntity. This is a small compound
- SLC6A14 [plasma membrane] [plasma membrane]: symbol species_375471; UniProt Q9UN76 SLC6A14; Reactome R-HSA-375471; Reactome R-MMU-375471; Reactome R-RNO-375471; Reactome R-CFA-375471; Reactome R-BTA-375471; Reactome R-SSC-375471; Reactome R-XTR-375471. Derived from a Reactome EntityWithAccessionedSequence. This is a protein
- H+ [early endosome lumen] [early endosome lumen]: symbol species_425978; CHEBI:15378; Reactome R-ALL-425978. Derived from a Reactome SimpleEntity. This is a small compound